Pathway figure: Regulation of autophagy and related brassinosteroid (BR) signaling pathways by PP2A
Paper: The Protein Phosphatase PP2A Plays Multiple Roles in Plant Development by Regulation of Vesicle Traffic—Facts and Questions. Csaba Máthé, et al. Int J Mol Sci. 2021 Jan;22(2):975. PMC7835740, Figure 2
Text mining of the figure suggests these Homo sapiens genes: IFITM5, BAK1, PRKAG2, PRKAA1, PRKAA2, PRKAB1, PRKAB2, PRKAG1, PRKAG3, RORC, CRTC1, NBR1, PTPN5

Caption: The regulation of autophagy and related brassinosteroid (BR) signaling pathways by PP2A. PP2A involvement is shown by red characters/arrows. TORC has various subcellular localizations in plants. We concentrate on autophagic pathways, therefore do not present here the whole signaling pathways mediated by blocking of TOR kinase signaling and by BR. Different pathways are indicated by numbers. Pathway 1: the autophagy pathway induced by inhibition of TOR kinase. The PP2A–AMPK relationship is still uncertain in plants, this is shown by a question mark. Pathway 2: induction of SBI1 methylase to remove excess BRI1. Pathway 3: induction of autophagy genes by activated BES1/BZR1, a result of BR signaling. Pathway 4: targeting of inactive BES1/BZR1 to the autophagy pathway. More details can be found in text. The upper/right part of the figure shows that during carbohydrate starvation, PP2A can be both activated and inhibited (Pathways 1 vs. 4). This may depend on the cell type dependent variation of (B and/or A) regulatory subunits. AMPK—AMP activated kinase; BR—brassinosteroid; BRI1 and BAK 1 is the BR receptor complex; LV—lytic vacuole, PM—plasma membrane. Figure was constructed with the aid of BioRender.com.
